# TFIIH transcription factor core complex

Organism: Homo sapiens
Source: CORUM
Purification: anti bait coimmunoprecipitation
Reference: PMID 9118947

Subunits (5):
- GTF2H1 (general transcription factor IIH subunit 1): General transcription factor IIH subunit 1
- GTF2H2 (general transcription factor IIH subunit 2): General transcription factor IIH subunit 2
- GTF2H4 (general transcription factor IIH subunit 4): General transcription factor IIH subunit 4
- ERCC3 (ERCC excision repair 3, TFIIH core complex helicase subunit): General transcription and DNA repair factor IIH helicase/translocase subunit XPB
- GTF2H3 (general transcription factor IIH subunit 3): General transcription factor IIH subunit 3

Functions: nucleus; DNA repair; regulation of DNA-templated transcription; cell cycle
